a mannosylinositol-1-phospho-N-(2-hydroxyacyl)-4R-hydroxysphingoid base (cpd40526) in ModelSEED biochemistry

formula C18H32NO18PR2, charge 0; SMILES *C(=O)C(O)[NH2+][C@@H](COP(=O)([O-])O[C@@H]1[C@H](O)[C@H](O)[C@@H](O)[C@H](O)[C@H]1OC1O[C@H](CO)[C@@H](O)[C@H](O)[C@@H]1O)[C@H](O)[C@@H](*)O

Synonyms: MIPC-C(1-); mannose-inositol-P-ceramide C(1-)

ChEBI 74994

Formed in:
- GDP-mannose + an inositol-1-phospho-N-(2-hydroxyacyl)-4R-hydroxysphingoid base <=> GDP + a mannosylinositol-1-phospho-N-(2-hydroxyacyl)-4R-hydroxysphingoid base (rxn53915)
Consumed in:
- L-1-phosphatidyl-inositols + a mannosylinositol-1-phospho-N-(2-hydroxyacyl)-4R-hydroxysphingoid base <=> a 1,2-diacyl-sn-glycerol + an inositol phosphomannosylnositol-1-phospho-N-(2-hydroxyacyl)-4R-hydroxysphingoid base (rxn53928)